BBS2: pathway-derived functional interactions
Reactome functional interaction network. Organism: Homo sapiens.

- BBS2 inhibits (-) [inhibition, same complex, shared input] ARL6, SSTR3.
- BBS2 is acted on by [activation] BBS10, BBS12, CCT2, CCT3, CCT4, CCT5, CCT8, MKKS, TCP1.
- BBS2 is functionally linked, without direction, to [same complex, same reaction, shared input] LZTFL1.
- BBS2 is functionally linked, without direction, to [same complex, shared input] BBIP1, BBS1, BBS4, BBS5, BBS7, BBS9, RAB3IP, TTC8.